# TRAFAC class TrmE-Era-EngA-EngB-Septin-like GTPase superfamily, Septin GTPase
Organism: Homo sapiens
Source: UniProt family, family

Members (13):
SEPTIN1, SEPTIN10, SEPTIN11, SEPTIN12, SEPTIN14, SEPTIN2, SEPTIN3, SEPTIN4, SEPTIN5, SEPTIN6, SEPTIN7, SEPTIN8, SEPTIN9